EC 2.3.1.279: long-chain-acyl-CoA-trehalose acyltransferase (BRENDA)
MetaCyc pathways: polyacyltrehalose biosynthesis

Protein:
- papA3 (P9WIK5); Mycobacterium tuberculosis, Mycobacterium tuberculosis H37Rv [Touchette 2015, Hatzios 2009, Belardinelli 2014]

Natural substrates and products:
- a long-chain-fatty acyl-CoA + alpha,alpha-trehalose -> a 2-(long-chain-fatty acyl)-trehalose + CoA (the enzyme participates in the biosynthesis of polyacyltrehalose, a pentaacylated, trehalose-based glycolipid found in the cell wall of pathogenic strains); Mycobacterium tuberculosis, Mycobacterium tuberculosis H37Rv [Touchette 2015, Hatzios 2009, Belardinelli 2014]

Substrates and products:
- a long-chain-fatty acyl-CoA + alpha,alpha-trehalose -> a 2-(long-chain-fatty acyl)-trehalose + CoA (the enzyme catalyses two successive activities. It first transfers an acyl (often palmitoyl) group to position 2, followed by the transfer of a mycolipenyl group to position 3 (see EC 2.3.1.278, mycolipenoyl-CoA-2-(long-chain-fatty acyl)-trehalose mycolipenoyltransferase)); Mycobacterium tuberculosis, Mycobacterium tuberculosis H37Rv [Touchette 2015, Hatzios 2009, Belardinelli 2014]

Function:
- malfunction (disruption of the papA3 gene from Mycobacterium tuberculosis results in the loss of polyacyltrehalose from bacterial lipid extracts); Mycobacterium tuberculosis [Hatzios 2009]
- metabolism (the enzyme participates in the biosynthesis of polyacyltrehalose, a pentaacylated, trehalose-based glycolipid found in the cell wall of pathogenic strains); Mycobacterium tuberculosis [Touchette 2015, Hatzios 2009, Belardinelli 2014]

Localisation:
- plasma membrane; Mycobacterium tuberculosis [Belardinelli 2014]

Molecular weight:
- 51809 Da (mass spectrometry); Mycobacterium tuberculosis [Hatzios 2009]

Purification:
- expression in Escherichia coli BL21(DE3); Mycobacterium tuberculosis [Hatzios 2009]

Names used:
- papA3; Mycobacterium tuberculosis [Touchette 2015, Hatzios 2009, Belardinelli 2014]

References:
[Touchette 2015] Touchette, M.H.; Holsclaw, C.M.; Previti, M.L.; Solomon, V.C.; Leary, J.A.; Bertozzi, C.R.; Seeliger, J.C. The rv1184c locus encodes Chp2, an acyltransferase in Mycobacterium tuberculosis polyacyltrehalose lipid biosynthesis (2015), J. Bacteriol., 197, 201-210 .
[Hatzios 2009] Hatzios, S.K.; Schelle, M.W.; Holsclaw, C.M.; Behrens, C.R.; Botyanszki, Z.; Lin, F.L.; Carlson, B.L.; Kumar, P.; Leary, J.A.; Bertozzi, C.R. PapA3 is an acyltransferase required for polyacyltrehalose biosynthesis in Mycobacterium tuberculosis (2009), J. Biol. Chem., 284, 12745-12751 .
[Belardinelli 2014] Belardinelli, J.M.; Larrouy-Maumus, G.; Jones, V.; Sorio de Carvalho, L.P.; McNeil, M.R.; Jackson, M. Biosynthesis and translocation of unsulfated acyltrehaloses in Mycobacterium tuberculosis (2014), J. Biol. Chem., 289, 27952-27965 .